CtsR regulon
Lactobacillus casei ATCC 334, RegPrecise 3

Biological process: Heat shock response
Effector: Heat shock
Regulator family: CtsR
Regulator locus tag: LSEI_2518
Regulog: CtsR - Lactobacillaceae
Regulator type: Transcription factor
Regulation mode: repressor
Size: 4 genes in 3 operons
Method: comparative genomics reconstruction; positions are relative to the first gene's start codon

Regulated operons:
Operon clpP
  Site: AAATCTTTGACCTTATTTGACTTT at -85 (score 7)
  clpP (LSEI_0963): ATP-dependent Clp protease proteolytic subunit (EC 3.4.21.92)
Operon ctsR-clpC
  Site: ATAGTCAAGATTGGTCAAAGTCAA at -39 (score -0)
  ctsR (LSEI_2518): Stress and heat shock response transcriptional regulator CtsR, CtsR family
  clpC (LSEI_2517): ATP-dependent Clp protease ATP-binding subunit ClpC
Operon clpE
  Site: TAGGTCAAGAAAGGTCAAACCTTT at -198 (score 0.1)
  clpE (LSEI_1762): ATP-dependent Clp protease, ATP-binding subunit ClpE
